Triglucosyl-1,2 dianteisopentadecanoylglycerol (cpd15714) in ModelSEED biochemistry

formula C51H94O20, charge 0, mass 1026.0

Formed in:
- UDP-glucose + Diglucosyl-1,2 dianteisopentadecanoylglycerol <=> UDP + H+ + Triglucosyl-1,2 dianteisopentadecanoylglycerol (rxn10251)
Consumed in:
- 0.01816 phosphatidylethanolamine ditetradecanoyl + 0.07327 phosphatidylethanolamine dihexadecanoyl + 0.02483 phosphatidylethanolamine dioctadecanoyl + 0.005699 Phosphatidylglycerol ditetradecanoyl + 0.02308 Phosphatidylglycerol dihexadecanoyl + 0.007846 Phosphatidylglycerol dioctadecanoyl + 0.05369 Diisoheptadecanoylphosphatidylethanolamine + 0.1262 Dianteisoheptadecanoylphosphatidylethanolamine + 0.008684 Diisotetradecanoylphosphatidylethanolamine + 0.1459 Diisopentadecanoylphosphatidylethanolamine + 0.2473 Dianteisopentadecanoylphosphatidylethanolamine + 0.0341 Diisohexadecanoylphosphatidylethanolamine + 0.008709 Triglucosyl-1,2 dipalmitoylglycerol + 0.002095 Triglucosyl-1,2 dimyristoylglycerol + 0.003029 Triglucosyl-1,2 distearoylglycerol + 0.006468 Triglucosyl-1,2 diisoheptadecanoylglycerol + 0.0152 Triglucosyl-1,2 dianteisoheptadecanoylglycerol + 0.001002 Triglucosyl-1,2 diisotetradecanoylglycerol + 0.0171 Triglucosyl-1,2 diisopentadecanoylglycerol + 0.02897 Triglucosyl-1,2 dianteisopentadecanoylglycerol + 0.004053 Triglucosyl-1,2 diisohexadecanoylglycerol + 0.01694 Diisoheptadecanoylphosphatidylglycerol + 0.03982 Dianteisoheptadecanoylphosphatidylglycerol + 0.002726 Diisotetradecanoylphosphatidylglycerol + 0.04589 Diisopentadecanoylphosphatidylglycerol + 0.07776 Dianteisopentadecanoylphosphatidylglycerol + 0.01074 Diisohexadecanoylphosphatidylglycerol + 0.01447 Diglucosyl-1,2 dipalmitoylglycerol + 0.003517 Diglucosyl-1,2 dimyristoylglycerol + 0.004989 Diglucosyl-1,2 distearoylglycerol + 0.0107 Diglucosyl-1,2 diisoheptadecanoylglycerol + 0.02515 Diglucosyl-1,2 dianteisoheptadecanoylglycerol + 0.001682 Diglucosyl-1,2 diisotetradecanoylglycerol + 0.02855 Diglucosyl-1,2 diisopentadecanoylglycerol + 0.04838 Diglucosyl-1,2 dianteisopentadecanoylglycerol + 0.006735 Diglucosyl-1,2 diisohexadecanoylglycerol + 0.01119 Monoglucosyl-1,2 dipalmitoylglycerol + 0.00276 Monoglucosyl-1,2 dimyristoylglycerol + 0.003807 Monoglucosyl-1,2 distearoylglycerol + 0.008216 Monoglucosyl-1,2 diisoheptadecanoylglycerol + 0.01931 Monoglucosyl-1,2 dianteisoheptadecanoylglycerol + 0.00132 Monoglucosyl-1,2 diisotetradecanoylglycerol + 0.02224 Monoglucosyl-1,2 diisopentadecanoylglycerol + 0.03768 Monoglucosyl-1,2 dianteisopentadecanoylglycerol + 0.005208 Monoglucosyl-1,2 diisohexadecanoylglycerol + 0.002845 Palmitoyllysylphophatidylglycerol + 0.0006934 Myristoyllysylphophatidylglycerol + 0.0009777 Stearoyllysylphophatidylglycerol + 0.0021 Isoheptadecanoyllysylphophatidylglycerol + 0.004935 Anteisoheptadecanoyllysylphophatidylglycerol + 0.0003316 Isotetradecanoyllysylphophatidylglycerol + 0.005621 Isopentadecanoyllysylphophatidylglycerol + 0.009523 Anteisopentadecanoyllysylphophatidylglycerol + 0.001324 Isohexadecanoyllysylphophatidylglycerol + 0.0005977 Palmitoylcardiolipin (B. subtilis) + 0.0001484 Myristoylcardiolipin (B. subtilis) + 0.0002022 Stearoylcardiolipin (B. subtilis) + 0.0004375 Isoheptadecanoylcardiolipin (B. subtilis) + 0.001028 Anteisoheptadecanoylcardiolipin (B. subtilis) + 0.001192 Isopentadecanoylcardiolipin (B. subtilis) + 0.002019 Anteisopentadecanoylcardiolipin (B. subtilis) + 0.0002781 Isohexadecanoylcardiolipin (B. subtilis) <=> Lipid composition of B. subtilis (rxn10201)
- 0.0115188 Phosphatidylglycerol ditetradecanoyl + 0.0466491 Phosphatidylglycerol dihexadecanoyl + 0.0158583 Phosphatidylglycerol dioctadecanoyl + 0.0176025 Triglucosyl-1,2 dipalmitoylglycerol + 0.00423439 Triglucosyl-1,2 dimyristoylglycerol + 0.00612218 Triglucosyl-1,2 distearoylglycerol + 0.0130731 Triglucosyl-1,2 diisoheptadecanoylglycerol + 0.0307221 Triglucosyl-1,2 dianteisoheptadecanoylglycerol + 0.00202523 Triglucosyl-1,2 diisotetradecanoylglycerol + 0.0345623 Triglucosyl-1,2 diisopentadecanoylglycerol + 0.0585539 Triglucosyl-1,2 dianteisopentadecanoylglycerol + 0.00819188 Triglucosyl-1,2 diisohexadecanoylglycerol + 0.0342389 Diisoheptadecanoylphosphatidylglycerol + 0.0804838 Dianteisoheptadecanoylphosphatidylglycerol + 0.00550976 Diisotetradecanoylphosphatidylglycerol + 0.0927524 Diisopentadecanoylphosphatidylglycerol + 0.157168 Dianteisopentadecanoylphosphatidylglycerol + 0.0217076 Diisohexadecanoylphosphatidylglycerol + 0.0292466 Diglucosyl-1,2 dipalmitoylglycerol + 0.00710852 Diglucosyl-1,2 dimyristoylglycerol + 0.0100837 Diglucosyl-1,2 distearoylglycerol + 0.0216267 Diglucosyl-1,2 diisoheptadecanoylglycerol + 0.0508329 Diglucosyl-1,2 dianteisoheptadecanoylglycerol + 0.00339964 Diglucosyl-1,2 diisotetradecanoylglycerol + 0.057705 Diglucosyl-1,2 diisopentadecanoylglycerol + 0.0977851 Diglucosyl-1,2 dianteisopentadecanoylglycerol + 0.0136127 Diglucosyl-1,2 diisohexadecanoylglycerol + 0.0226171 Monoglucosyl-1,2 dipalmitoylglycerol + 0.00557848 Monoglucosyl-1,2 dimyristoylglycerol + 0.00769467 Monoglucosyl-1,2 distearoylglycerol + 0.0166061 Monoglucosyl-1,2 diisoheptadecanoylglycerol + 0.0390292 Monoglucosyl-1,2 dianteisoheptadecanoylglycerol + 0.00266797 Monoglucosyl-1,2 diisotetradecanoylglycerol + 0.0449513 Monoglucosyl-1,2 diisopentadecanoylglycerol + 0.0761584 Monoglucosyl-1,2 dianteisopentadecanoylglycerol + 0.0105264 Monoglucosyl-1,2 diisohexadecanoylglycerol + 0.00575028 Palmitoyllysylphophatidylglycerol + 0.00140149 Myristoyllysylphophatidylglycerol + 0.00197612 Stearoyllysylphophatidylglycerol + 0.0042445 Isoheptadecanoyllysylphophatidylglycerol + 0.00997457 Anteisoheptadecanoyllysylphophatidylglycerol + 0.000670226 Isotetradecanoyllysylphophatidylglycerol + 0.0113611 Isopentadecanoyllysylphophatidylglycerol + 0.0192478 Anteisopentadecanoyllysylphophatidylglycerol + 0.00267606 Isohexadecanoyllysylphophatidylglycerol + 0.00120806 Palmitoylcardiolipin (B. subtilis) + 0.000299945 Myristoylcardiolipin (B. subtilis) + 0.000408685 Stearoylcardiolipin (B. subtilis) + 0.00088427 Isoheptadecanoylcardiolipin (B. subtilis) + 0.00207778 Anteisoheptadecanoylcardiolipin (B. subtilis) + 0.00240926 Isopentadecanoylcardiolipin (B. subtilis) + 0.00408078 Anteisopentadecanoylcardiolipin (B. subtilis) + 0.000562093 Isohexadecanoylcardiolipin (B. subtilis) <=> Lipid composition of B. subtilis (rxn13568)